Pathway figure: Diagram of immune responses induced by Leptospira sp
Paper: Animal Models of Leptospirosis: Of Mice and Hamsters. Maria Gomes-Solecki, et al. Front Immunol. 2017;8:58. PMC5318464, Figure 1
Candidate Homo sapiens genes, from OCR of the figure and alias matching: TLR4, MYD88, TLR2, CD14, NLRP3, IL16

Caption: Diagram of immune responses induced by Leptospira sp. infection in mice. Known innate responses to Leptospira sp. involve neutrophils, macrophages but also B and T cells. Recognition of Leptospira sp. mostly occurs through the TLR2 pathway, sensing outer membrane proteins (OMPs) such as the lipoprotein LipL32, the major leptospiral OMP and the atypical LPS (), which is also recognized by toll-like receptor 4 (TLR4) in mice (). Protective host responses are depicted in green on the right side, whereas potential unfavorable responses are in red, on the left side. In mouse B cells, TLR4 stimulation by leptospiral LPS leads to the early production of partially protective IgM (), via the TRIF adaptor (). TLR2 and TLR4 responses, through the Myd88 adaptor, also control the production of protective IgG (). In vivo methylation of LipL32 in rat has been shown to reduce its recognition by human antiserum (). In humans, leptospiral LPS is not recognized by TLR4 (), potentially leading to disease, as observed with TLR4 mutant mice (, , ). In mouse T cells, Leptospira interrogans signal through the MyD88-dependent activation of TLR4 and TLR2 receptors and trigger the production of the protective pro-inflammatory cytokine IFN-γ that activates macrophages (). Both T and B cells, by sensing leptospiral components through an unknown receptor, are involved in the production of an unfavorable pro-inflammatory cytokine response (). In humans, neutrophils play a slight protective role for the host against Leptospira sp. infection due to the production of bactericidal neutrophil extracellular traps (NETs) (). Neutrophils and macrophages barely phagocytize non-opsonized Leptospira sp. but opsonized Leptospira sp. with specific IgG are readily killed by phagocytose (, ). Macrophages produce pro-inflammatory cytokines leading to a protective inflammatory state by sensing OMPs, including LipL32, via TLR2 (). The atypical leptospiral LPS is also detected by TLR2 and CD14, the co-receptor of TLR4 (). Acting in concert with TLR2 and TLR4 activation, leptospiral glycoprotein blocks the Na/K-ATPase pump that triggers the activation of the Nod-like receptor protein 3 (NLRP3) inflammasome and enables the secretion of the pro-inflammatory cytokine IL-1β (). Upon L. interrogans infection, macrophages and other cells also produce nitric oxide (NO), which has a positive and a negative effect. NO has a protective effect through the action of its antimicrobial role () and the negative effect is that NO activity favors kidney fibrosis () and nephritis of infected hosts (, ).
